SNAI3-AS1 (Homo sapiens): relations recorded in Comparative Toxicogenomics Database
Pathway Commons computed the links between genes from records about chemicals. Many just mean that two genes share a chemical or a treatment in the cited papers.

SNAI3-AS1 has its expression controlled by INS [PMID 28628672].
SNAI3-AS1 is affected by 3-isobutyl-1-methyl-7H-xanthine [PMID 28628672]; 4,4'-sulfonyldiphenol [PMID 28628672]; all-trans-retinoic acid [PMID 23724009]; benzo[a]pyrene [PMID 26238291, 32234424]; bisphenol A [PMID 32387340]; cisplatin [PMID 27392435]; dexamethasone [PMID 28628672]; indometacin [PMID 28628672]; methotrexate [PMID 24449571]; p-chloromercuribenzoic acid [PMID 27188386]; silicon dioxide [PMID 25895662]; thimerosal [PMID 27188386]; valproic acid [PMID 29154799].